Automatic matches of the figure's words to Homo sapiens gene names (unchecked): ACSM3, MTHFR

Caption: Overview of the human folic acid metabolic pathway and the role of MTHFR, S-adenosylmethionine (SAM), S-adenosylhomocysteine (SAH), dihydrotetrafolic acid (DHF), and tetrahydrofolic acid (THF).
Paper: Polymorphisms in the methylenetetrahydrofolate reductase gene are associated with susceptibility to acute leukemia in adults. Christine F. Skibola, et al. Proc Natl Acad Sci U S A. 1999 Oct 26;96(22):12810-12815. PMC23109, F1
Pathway figure: Overview of the human folic acid metabolic pathway and the role of MTHFR, S-adenosylmethionine (SAM), S-adenosylhomocysteine (SAH), dihydrotetrafolic acid (DHF), and tetrahydrofolic acid (THF)
